spliceosomal complex II
Organism: Homo sapiens
Source: HumanCellMap, localization

Members (20):
CRNKL1, DDX59, DHX8, FNBP4, LUC7L3, NKAP, NUDCD1, PNN, PPIG, PRPF8, RBM41, RPRD2, RSRC1, SREK1, SRSF6, USP39, WDR83, XAB2, ZC3H14, ZNF830